Causal activity model. Organism: Mus musculus.

1. activity of Mhrt [PMID 25119045]
   is causally upstream of or within chromatin remodeling [PMID 25119045]

2. protein binding, enabled by Mhrt [PMID 25119045]
   input: Smarca4 [PMID 25119045]

3. lncRNA binding, enabled by Smarca4 [PMID 25119045]
   input: Mhrt [PMID 25119045]

4. activity of Smarca4 [PMID 25119045]
   is causally upstream of or within, negative effect (-) gene expression [PMID 25119045]

5. chromatin binding, enabled by Smarca4 [PMID 25119045]

Gene products: Mhrt, Smarca4

Model: Mhrt PMID:25119045